Pathway figure: TRAF2 role in the canonical and noncanonical Wnt signaling pathways
Paper: Inflammation and cancer cell survival: TRAF2 as a key player. Adriana Albini, et al. Cell Death Dis. 2025 Dec;16(1). PMC11997178, F3
Possible Homo sapiens genes, matched automatically to the figure's text: TCF4, TNIK, CTNNB1, ROR1, TRAF2

Caption: A In the canonical pathway, Wnt activates its receptor, FZD, and results in the recruitment of the scaffold protein, DVL, and to the cytoplasmic accumulation of β-catenin. TRAF2 participates in the TNIK-dependent activation of TCF-4/LEF, which forms a complex with β-catenin and activates the transcription of Wnt target genes involved in cytoskeletal organization and wound healing. B The noncanonical pathway is triggered by the interaction of Wnt5a to FZD5 and ROR1, which promotes the formation of the TRAF2/RIPK1 complex and results in the activation of NF-kB and the promotion of inflammation
